ARHGAP21: pathway-derived functional interactions
Reactome functional interaction network. Organism: Homo sapiens.

- ARHGAP21 acts on [catalysis] RHOA.